g6fl (ZFIN:ZDB-GENE-130220-1)
Organism: Danio rerio
Type: Gene Ontology causal activity model

Annotated activities:
- g6fl acts causally upstream of or within blood coagulation [mutant phenotype: PMID 23285115]